RUFY1: pathway-derived functional interactions
Reactome functional interaction network. Organism: Homo sapiens.

- RUFY1 is acted on by [catalysis] BMX.
- RUFY1 is functionally linked, without direction, to [same complex, shared input] RAB14, RAB4A, RAB5A.